Pathway: phosphatidylinositol phosphate biosynthesis
Organism: Mycolicibacterium smegmatis (strain ATCC 700084 / mc(2)155) (Mycobacterium smegmatis)

Class: Phospholipid metabolism

Member: Phosphatidylinositol phosphate synthase, gene pgsA (MSMEG_2933), UniProt Q9F7Y9, EC 2.7.8.-
  a CDP-1,2-diacyl-sn-glycerol + 1D-myo-inositol 3-phosphate = a 1,2-diacyl-sn-glycero-3-phospho-(1D-myo-inositol-3-phosphate) + CMP + H(+) [RHEA:60504] PMID:20798167
  1,2-di-(9Z-octadecenoyl)-sn-glycero-3-cytidine-5'-diphosphate + 1D-myo-inositol 3-phosphate = 1,2-di-(9Z-octadecenoyl)-sn-glycero-3-phospho-(1D-myo-inositol-3-phosphate) + CMP + H(+) [RHEA:61216] PMID:20798167
  1,2-dihexadecanoyl-sn-glycero-3-CDP + 1D-myo-inositol 3-phosphate = 1,2-dihexadecanoyl-sn-glycero-3-phospho-(1D-myo-inositol-3-phosphate) + CMP + H(+) [RHEA:61220] PMID:20798167
  Cofactors: Mg(2+)
  Regulation: Competitively inhibited by several inositol 1-phosphate analogs, including the phosphonate analog 1-deoxy-1-phosphonomethyl-myo-inositol (Ino-C-P) (By similarity). This leads to inhibition of M.smegmatis growth (PubMed:23225597).
  Location: Cell membrane; Multi-pass membrane protein. Secreted, cell wall
  Function: Catalyzes the conjugation of the 1'-hydroxyl group of D-myo-inositol-3-phosphate (also named L-myo-inositol-1-phosphate) with a lipid tail of cytidine diphosphate diacylglycerol (CDP-DAG), forming phosphatidylinositol phosphate (PIP) and CMP. PIP is a precursor of phosphatidylinositol (PI) which is an essential lipid for mycobacteria required for formation of their cell wall (PubMed:20798167). Is essential to the survival of M.smegmatis (PubMed:10889206).
  Evidence for the pathway: experimental (PMID:20798167)
